DKK3-Driven Immune Modulation Combined with Checkpoint Blockade enhances antitumor immunity in pleural mesothelioma
Ad-SGE-DKK3 Gene Therapy Overcomes Resistance to Immune Checkpoint Blockade in Pleural Mesothelioma. Hee-Jin Jang, et al. Clin Cancer Res. 2025 Jul 01;31(13). PMC12237568, F7

(A) Influence of cancer cell-intrinsic DKK3: The increase of intrinsic DKK3 expression, induced by Ad-DKK3, activates p53 pathway, IFN-α/γ response, and glycolysis in mesothelioma cells. This sequence of events culminates in the upregulation of PD-L1 on the surface of cancer cells.(B) The role of cancer cell-extrinsic DKK3: The secretion of DKK3, along with the decrease of immunosuppressive extracellular vesicles (EV), orchestrates tumor suppression. This process is marked by enhanced T cell infiltration, increased surface PD-L1, and the polarization of macrophages towards an M1-like, tumor-suppressing phenotype within the tumor-immune microenvironment.(C) PD-1/PD-L1 Axis Blockade: The application of anti-PD-1 monoclonal antibodies effectively disrupts the immune regulatory signaling between PD-1 and PD-L1. This interruption is pivotal in unleashing the cytolytic activity of T cells against tumor cells.(D) Synergistic Antitumor Immunity: The strategic combination of DKK3 modulation with checkpoint immunotherapy represents a novel approach to overcoming primary immune resistance in pleural mesothelioma

Text mining of the figure suggests these Homo sapiens genes: DKK3, TP53, CSF1
Text mining of the figure suggests these Mus musculus genes: Dkk3, Ifna, Csf1
